RNU12 (Homo sapiens): relations recorded in Comparative Toxicogenomics Database

RNU12 is affected by cisplatin [PMID 27392435]; doxorubicin [PMID 29803840]; propofol [PMID 35238236]; silicon dioxide [PMID 25895662]; sunitinib [PMID 31533062].